Pathway figure: Treatment of Retinoblastoma: What Is the Latest and What Is the Future
Paper: Treatment of Retinoblastoma: What Is the Latest and What Is the Future. Paula Schaiquevich, et al. Front Oncol. 2022;12:822330. PMC9010858, F2
Candidate Homo sapiens genes, from OCR of the figure and alias matching: E2F1, MYCN, CD2
Candidate Mus musculus genes, from OCR of the figure and alias matching: E2f1, Mycn, Cd2

Caption: Drug discovery in retinoblastoma. Left: Pathways shown to be deregulated in retinoblastoma and drugs targeting them that may represent future candidates for translation into the clinic. These include agents that disrupt the interaction between MDM2/MDM4 and p53 (e.g., nutlin); proteasome, and histone deacetylase (HDAC) inhibitors; bromodomain extra-terminal (BET) proteins inhibitors, which may be selectively active against tumors with MYCN amplification; and a genetically modified adenovirus that selectively replicates in cells with high levels of free E2F transcription factor resulting from a dysfunctional RB1 pathway. Right: Proposed immunotherapy approaches in retinoblastoma, namely, anti-GD2 and anti-NcGM3 monoclonal antibodies, anti-GD2CART cells, and inhibitors of immune checkpoints as PD-1/PD-L1 and B7H3 (omburtamab). In the presence of anti-GD2 monoclonal antibodies, retinoblastoma cells may be targeted by the immune system, as described in neuroblastoma, via a response including granulocyte- and natural killer-mediated antibody-dependent cellular cytotoxicity (ADCC) and complement- and macrophage-mediated cytotoxicity.
